# Alpha-ketoglutarate-dependent dioxygenase FTO (gene FTO, UniProt Q9C0B1, HMDBP12304); also called Fat mass and obesity-associated protein, U6 small nuclear RNA (2'-O-methyladenosine-N(6)-)-demethylase FTO, U6 small nuclear RNA N(6)-methyladenosine-demethylase FTO, mRNA (2'-O-methyladenosine-N(6)-)-demethylase FTO, mRNA N(6)-methyladenosine demethylase FTO, tRNA N1-methyl adenine demethylase FTO, m6A(m)-demethylase FTO

Organism: Homo sapiens
EC: 1.14.11.-, 1.14.11.53
Specific function: RNA demethylase that mediates oxidative demethylation of different RNA species, such as mRNAs, tRNAs and snRNAs, and acts as a regulator of fat mass, adipogenesis and energy homeostasis (PubMed:22002720, PubMed:26458103, PubMed:28002401, PubMed:30197295, PubMed:26457839, PubMed:25452335). Specifically demethylates N(6)-methyladenosine (m6A) RNA, the most prevalent internal modification of messenger RNA (mRNA) in higher eukaryotes (PubMed:22002720, PubMed:26458103, PubMed:30197295, PubMed:26457839, PubMed:25452335). M6A demethylation by FTO affects mRNA expression and stability (PubMed:30197295). Also able to demethylate m6A in U6 small nuclear RNA (snRNA) (PubMed:30197295). Mediates demethylation of N(6),2'-O-dimethyladenosine cap (m6A(m)), by demethylating the N(6)-methyladenosine at the second transcribed position of mRNAs and U6 snRNA (PubMed:28002401, PubMed:30197295). Demethylation of m6A(m) in the 5'-cap by FTO affects mRNA stability by promoting susceptibility to decapping (PubMed:28002401). Also acts as a tRNA demethylase by removing N(1)-methyladenine from various tRNAs (PubMed:30197295). Has no activity towards 1-methylguanine (PubMed:20376003). Has no detectable activity towards double-stranded DNA (PubMed:20376003). Also able to repair alkylated DNA and RNA by oxidative demethylation: demethylates single-stranded RNA containing 3-methyluracil, single-stranded DNA containing 3-methylthymine and has low demethylase activity towards single-stranded DNA containing 1-methyladenine or 3-methylcytosine (PubMed:18775698, PubMed:20376003). Ability to repair alkylated DNA and RNA is however unsure in vivo (PubMed:18775698, PubMed:20376003). Involved in the regulation of fat mass, adipogenesis and body weight, thereby contributing to the regulation of body size and body fat accumulation (PubMed:18775698, PubMed:20376003). Involved in the regulation of thermogenesis and the control of adipocyte differentiation into brown or white fat cells (PubMed:26287746). Regulates activity of the dopaminergic midbrain circuitry via its ability to demethylate m6A in mRNAs (By similarity). Plays an oncogenic role in a number of acute myeloid leukemias by enhancing leukemic oncogene-mediated cell transformation: acts by mediating m6A demethylation of target transcripts such as MYC, CEBPA, ASB2 and RARA, leading to promote their expression (PubMed:28017614, PubMed:29249359).
Domains: FTO_CTD (PF12934), FTO_NTD (PF12933)

## Associated metabolites
3-Methylthymine

## Gene Ontology
Biological process: regulation of multicellular organism growth; RNA repair; oxidative demethylation; DNA dealkylation involved in DNA repair; mRNA destabilization; oxidative single-stranded DNA demethylation; DNA demethylation; oxidative single-stranded RNA demethylation; regulation of brown fat cell differentiation; regulation of lipid storage
Cellular component: nuclear speck; cytosol; nucleoplasm; intracellular membrane-bounded organelle; cytoplasm; plasma membrane; nucleus
Molecular function: ferrous iron binding; transferase activity; tRNA demethylase activity; RNA N6-methyladenosine dioxygenase activity; oxidative RNA demethylase activity; oxidative DNA demethylase activity; DNA-N1-methyladenine dioxygenase activity

## References
PMID 15489334, PMID 19608861, PMID 15616553, PMID 11214970, PMID 23186163, PMID 21269460, PMID 18775698, PMID 28002401, PMID 17496892, PMID 17434869, PMID 22002720, PMID 22982992, PMID 24646999, PMID 26287746, PMID 26458103, PMID 28017614, PMID 29249359, PMID 30197295, PMID 20376003, PMID 23547775, PMID 28553460, PMID 26457839, PMID 25452335, PMID 19559399, PMID 26697951, PMID 26740239, PMID 26378117